Pathway figure: IgA Nephropathy Enigma
Paper: IgA Nephropathy Enigma. Jiri Mestecky, et al. Clin Immunol. ;172:72-77. PMC5159197, Fig. 1
Text mining of the figure suggests these Homo sapiens genes: C1GALT1, GAL, SCFV, CIC

Caption: A hypothesis on the multi-hit process of the pathogenesis of IgAN explains autoimmune features of the disease, wherein Gd-IgA1 is recognized by anti-Gd-IgA1 autoantibodies, resulting in the formation of immune complexes, some of which deposit in the kidney and incite glomerular injury []. Mucosal infection-associated inflammatory mediators may in genetically predisposed subjects activate plasma-cell precursors, possibly originating from mucosal tissues, to produce pGd-IgA1 at higher proportions in IgAN patients (red arrows) relative to healthy controls (blue arrows).Gal deficiency is associated with aberrant O-glycosylation of IgA1 HR (A)O-glycosylation is initiated by a family of UDP-GalNAc:polypeptide N-acetylgalactosaminyltransferases (GalNAc-Ts) which catalyze the transfer of GalNAc from UDP-GalNAc to the hydroxyl group on Ser or Thr residues (S/T). GalNAc-T2 was the identified as the key enzyme initiating glycosylation of IgA1 []. GalNAc-T14 is another candidate GalNAc-T involved in IgA1 HR O-glycosylation [, ]. Attachment of GalNAc is followed by addition of Gal from UDP-Gal catalyzed by C1GalT1. Synthesis of the stable enzyme C1GalT1 depends on Core 1 β1,3-galactosyltransferase-specific chaperone (Cosmc). The Core 1 disaccharide can be decorated with sialic acid residue(s) transferred from CMP-neuraminic acid (CMP-NeuAc) by sialyltransferases to either Gal or GalNAc or both. The reactions are catalyzed by a Galβ1,3GalNAc α2,3-sialyltransferase (ST3Gal) and a α2,6-sialyltransferase (ST6GalNAc), respectively. In IgA1-producing cells, sialylation of GalNAc is catalyzed exclusively by ST6GalNAc II [, ]. Patients with IgAN have elevated serum levels of aberrantly glycosylated IgA1, with some of their O-glycans Gal-deficient and, thus, composed of GalNAc or sialylated GalNAc [, ]. This aberrancy is associated with decreased activity of C1GalT1 and increased activity of ST6GalNAc II, in the IgA1-producing cells from the patients with IgAN []. Sialylated GalNAc (α2,6) represents a terminal step of the O-glycosylation pathway, as it presents a block for further O-glycan processing [, ].pGd-IgA1 in the circulation is recognized by autoantibodies specific for Gd-IgA1 HR glycans or glycopeptides, leading to the formation of nephritogenic circulating immune complexes (CIC). pGd-IgA1-containing CIC are not effectively eliminated by liver clearance (hepatocytes) because of its large size precluding entry into the space of Disse and the reduced binding to liver receptor for IgA, the asialoglycoprotein receptor (ASGPR), due to occupation of Gd-IgA1 O-glycans by the autoantibody. In contrast, normal circulatory IgA1, mostly monomeric, is effectively eliminated by liver hepatocytes after binding to ASGPR (blue arrows).Therapeutic outlook for interference with immune-complex formation (B). Formation of CIC in IgAN could be prevented by monovalent analogs of Gd-IgA1-specific autoantibodies (scFv, Fab, VHH) or by analogs of Gd-IgA1 hinge region (α1-HR-α2, HR). scFv, Fab, VHH would block the epitopes on Gd-IgA1, whereas α1-HR-α2 or HR must be prepared as GalNAc-osylated polypeptides to neutralize Gd-IgA1-specific autoantibodies.Nephritogenic CIC are inefficiently eliminated by liver clearance and ultimately may deposit in the mesangium after passing through fenestrae in glomerular capillary endothelial cells. CIC bind to mesangial cells, involving transferrin receptor (CD71), and activate them. This process may be enhanced by alternative complement pathway activation. Subsequently, mesangial cells proliferate and produce inflammatory mediators and extracellular matrix proteins, thus inciting glomerular injury (C)
